Ortholog: UDP-galactose transporter
KEGG ortholog K26222
Symbol: GALT1, GONST5

Functional classification
KEGG Orthology (KO) > Brite Hierarchies > Protein families: signaling and cellular processes > Transporters
Transporters > Other transporters > Electrochemical potential-driven transporters

Genes in model organisms
Arabidopsis thaliana (thale cress): GONST5, AT1G77610
Oryza sativa japonica (Japanese rice): 4337510, 4344442

Cross-references
GO: 0005459
TC: 2.A.7.9

References
Bakker H et al. Molecular cloning of two Arabidopsis UDP-galactose transporters by complementation of a deficient Chinese hamster ovary cell line. Glycobiology 15:193-201 (2005) doi:10.1093/glycob/cwh159
Rautengarten C et al. The Golgi localized bifunctional UDP-rhamnose/UDP-galactose transporter family of Arabidopsis. Proc Natl Acad Sci U S A 111:11563-8 (2014) doi:10.1073/pnas.1406073111
